DHRS3: innate immunity interactions
Curated in InnateDB. Organism: Homo sapiens.

- DHRS3 interacts with ELAVL1 (physical association; DHRS3 rna). anti bait coimmunoprecipitation, epithelial cell, cervical cancer cell line, PMID 19322201